TMEM25 (Homo sapiens): relations recorded in Comparative Toxicogenomics Database

TMEM25 is affected by BKM120 [PMID 36139627]; CH-223191 [PMID 28655636]; Copper [PMID 20971185]; T-2 toxin [PMID 31863870]; aflatoxin B1 [PMID 27153756]; benzo[a]pyrene [PMID 27901495]; bisphenol A [PMID 25181051, 31715268, 34947998, 35192832]; copper(II) sulfate [PMID 19549813]; doxorubicin [PMID 29803840]; hydrogen peroxide [PMID 20044591]; paracetamol [PMID 26690555, 33387578]; silicon dioxide [PMID 25895662]; sodium arsenite [PMID 29301061]; sotorasib [PMID 36139627]; sulforaphane [PMID 31838189]; sunitinib [PMID 31533062]; trametinib [PMID 36139627]; valproic acid [PMID 29154799].